Tripelennamine
organism not stated, Comparative Toxicogenomics Database, MeSH D014309

Interactions in context:
- Tripelennamine binds to and results in decreased activity of HRH1 protein (PMID 10210152, 2881522, 2892221)
